Pathway figure: Machine Learning Reveals Lipidome Remodeling Dynamics in a Mouse Model of Ovarian Cancer
Paper: Machine Learning Reveals Lipidome Remodeling Dynamics in a Mouse Model of Ovarian Cancer. Olatomiwa O. Bifarin, et al. J Proteome Res. 2023 Jun 2;22(6):2092-2108. PMC10243112, F7
Text mining of the figure suggests these Homo sapiens genes: C2, TG, PC, C6

Caption: Schematic of metabolic pathways showing key metabolic alterations in the DKO mice lipidome. Lipid classes detected in the study are indicated as bolded blue text, while unbolded blue text signifies other metabolites in the metabolic pathway. Red text indicates enzymes known to be overly expressed in ovarian cancer cells or other related cancer, with relevant references. For each detected lipid class presented, information about the cluster they belong to in the temporal trend analyses is provided, in addition to the breakdown information on discriminant lipids selected by ML algorithms. A red circle represents the cumulative change in the detected lipid classes (increase in DKO mice), a green circle (decrease in DKO mice), or a white circle (no cumulative change). Cumulative changes are computed by counting the number of both increased and decreased levels among the selected discriminant lipids in all lifetime stages. Pathway information was derived from the existing literature. Abbreviations: G3P: glycerol-3-phosphate, PA: phosphatidic acid, DG: diacylglycerols, TG: triacylglycerols, PC: phosphatidylcholines, PC-O: ether phosphatidylcholines, PE: phosphatidylethanolamines, PE-O: ether phosphatidylethanolamines, LPE: lysophosphatidylethanolamines, LPC: lysophosphatidylcholines, PI: phosphatidylinositol, HMG CoA: 3-hydroxy-3-methylglutaryl coenzyme A, MUFA: monounsaturated fatty acids, PUFA: polyunsaturated fatty acids, SM: sphingomyelin, Cer: ceramide, HexCer: hexosylceramide, CK: choline kinase, ACC: acetyl-CoA carboxylase, ACL: ATP-citrate lyase, FAS: fatty acid synthase, SCD1: stearoyl-CoA desaturase-1, UGCG: uridine diphosphate-glucose ceramide glucosyltransferase.
